MNXR154611: Formation of AM1AL-cyclosporine in hepatocytes

Reaction: H(+) (MNXM1) + NADPH (MNXM738702) + AM1AL (cyclosporine) (MNXM744608) = NADP(+) (MNXM5) + cyclosporin A metabolite M17 (MNXM744613)
Mass and charge balanced.
Compounds:
- H(+) (MNXM1; mnx:PROTON), H, charge 1, SMILES [H+]
- NADPH (MNXM738702; chebi:57783), C21H26N7O17P3, charge -4, SMILES NC(=O)C1=CN([C@@H]2O[C@H](COP(=O)([O-])OP(=O)([O-])OC[C@H]3O[C@@H](N4C=NC5=C4N=CN=C5N)[C@H](OP(=O)([O-])[O-])[C@@H]3O)[C@@H](O)[C@H]2O)C=CC1
- AM1AL (cyclosporine) (MNXM744608; biggM:am1alcs), C62H109N11O13, charge 0, SMILES CCC1NC(=O)C(C(O)C(C)C/C=C/C=O)N(C)C(=O)C(C(C)C)N(C)C(=O)C(CC(C)C)N(C)C(=O)C(CC(C)C)N(C)C(=O)C(C)NC(=O)C(C)NC(=O)C(CC(C)C)N(C)C(=O)C(C(C)C)NC(=O)C(CC(C)C)N(C)C(=O)CN(C)C1=O
- NADP(+) (MNXM5; chebi:58349), C21H25N7O17P3, charge -3, SMILES NC(=O)C1=CC=C[N+]([C@@H]2O[C@H](COP(=O)([O-])OP(=O)([O-])OC[C@H]3O[C@@H](N4C=NC5=C4N=CN=C5N)[C@H](OP(=O)([O-])[O-])[C@@H]3O)[C@@H](O)[C@H]2O)=C1
- cyclosporin A metabolite M17 (MNXM744613; chebi:140154), C62H111N11O13, charge 0, SMILES CC[C@@H]1NC(=O)[C@H]([C@H](O)[C@H](C)C/C=C/CO)N(C)C(=O)[C@H](C(C)C)N(C)C(=O)[C@H](CC(C)C)N(C)C(=O)[C@H](CC(C)C)N(C)C(=O)[C@@H](C)NC(=O)[C@H](C)NC(=O)[C@H](CC(C)C)N(C)C(=O)[C@H](C(C)C)NC(=O)[C@H](CC(C)C)N(C)C(=O)CN(C)C1=O

The same reaction in each source database:
- BiGG AM1ALCShr (Formation of AM1AL-cyclosporine in hepatocytes): H+ + Nicotinamide adenine dinucleotide phosphate - reduced + AM1AL (cyclosporine) = Nicotinamide adenine dinucleotide phosphate + AM1 (cyclosporine)
- VMH AM1ALCShr: Nicotinamide adenine dinucleotide phosphate + AM1 (cyclosporine) => h + Nicotinamide adenine dinucleotide phosphate - reduced + AM1AL (cyclosporine)
